Caption: Figure 3. A non-nuclear role for JAK-STAT in synaptic plasticity (adapted from Nicolas et al.). (A) Pooled data of field recordings showing that a JAK inhibitor (AG490, 10 µM) can block the induction (but not the maintenance) of NMDAR-LTD. (B–C) Pooled data and representative currents of patch-clamp recordings (CA1 cells) in organotypic slices transfected with a JAK2 shRNA (B) and a STAT3 shRNA (C) showing that no LTD can be induced. (D) After stimulation, the area surrounding the stimulating electrodes (dendrites) and the CA1 cells bodies were microdissected. The nuclei were isolated from the cell bodies by centrifugation. The blots of P-STAT3 and STAT3 show that the phosphorylation of STAT3 was increased in both compartments after LTD. (E) Pooled data of field-recording performed on slices where the cell bodies have been removed, showing that the nuclei are not required for the induction of NMDAR-LTD. (F) Schematic summary of the data: Activation of NMDARs during synaptic stimulation leads to JAK2 phosphorylation and activation via a pathway involving Ca2+, protein phosphatase 2B (PP2B, inhibited by cyclosporine A) and Protein phosphatase 1 (PP1, inhibited by okadaic acid). JAK2 activates STAT3 which then translocates to the nucleus, but only the cytoplasmic actions of STAT3 are required for NMDAR-LTD. The 11 treatments in red are all able to inhibit LTD, whereas the four treatments in blue do not.
Paper: The role of JAK-STAT signaling within the CNS. Celine S. Nicolas, et al. JAKSTAT. 2013 Jan 1;2(1):e22925. PMC3670265, F3
Pathway figure: JAK-STAT signaling within the CNS
